SLC13A5 (Homo sapiens): relations recorded in Recon X
These relations were computed from reaction records, so a cited paper may support only one of the underlying steps.

SLC13A5 catalyses a step that follows the step catalysed by ACO1 [PMID 8946005, 8967342, 10419470, 12177002, 12445824, 17244191 and 1 more]; ATP1A1 [PMID 2430951, 2477373, 2559024, 2838329, 8798450, 8833915 and 14 more]; ATP1A2 [PMID 2430951, 2477373, 2559024, 2838329, 8798450, 8833915 and 14 more]; ATP1A3 [PMID 2430951, 2477373, 2559024, 2838329, 8798450, 8833915 and 14 more]; ATP1A4 [PMID 2430951, 2477373, 2559024, 2838329, 8798450, 8833915 and 14 more]; ATP1B1 [PMID 2430951, 2477373, 2559024, 2838329, 8798450, 8833915 and 14 more]; ATP1B2 [PMID 2430951, 2477373, 2559024, 2838329, 8798450, 8833915 and 14 more]; ATP1B3 [PMID 2430951, 2477373, 2559024, 2838329, 8798450, 8833915 and 14 more]; ATP1B4 [PMID 8833915, 8946005, 8967342, 9159180, 10456317, 12177002 and 1 more]; CLTRN [PMID 8946005, 8967342, 12177002, 12445824, 15632147, 18195088 and 3 more]; IREB2 [PMID 8946005, 8967342, 10419470, 12177002, 12445824, 17244191 and 1 more]; RRM1 [PMID 1324004, 2206910, 8946005, 8967342, 12177002, 12445824 and 6 more]; RRM2 [PMID 1324004, 2206910, 8946005, 8967342, 12177002, 12445824 and 6 more]; RRM2B [PMID 1324004, 2206910, 8946005, 8967342, 12177002, 12445824 and 6 more]; SLC10A2 [PMID 6469982, 7592981, 8132774, 8946005, 8967342, 9109432 and 4 more]; SLC12A1 [PMID 7629105, 8640224, 8946005, 8967342, 10617769, 12177002 and 3 more]; SLC12A3 [PMID 8528245, 8670281, 8812482, 8946005, 8967342, 12177002 and 2 more]; SLC13A1 [PMID 8946005, 8967342, 10811962, 11161786, 12177002, 12445824]; SLC13A2 [PMID 8946005, 8967342, 12177002, 12445824]; SLC13A3 [PMID 8946005, 8967342, 10099705, 10794676, 12177002, 12445824]; SLC13A4 [PMID 8946005, 8967342, 10535998, 12177002, 12445824, 15607730]; SLC17A1 [PMID 8815811, 8946005, 8967342, 12177002, 12445824, 12750889 and 2 more]; SLC17A2 [PMID 8815811, 8946005, 8967342, 12177002, 12445824, 12750889 and 2 more]; SLC17A3 [PMID 8815811, 8946005, 8967342, 12177002, 12445824, 12750889 and 2 more]; SLC17A4 [PMID 8815811, 8946005, 8967342, 12177002, 12445824, 12750889 and 2 more].
SLC13A5 catalyses a step that follows the step catalysed by SLC1A1 [PMID 8946005, 8967342, 12177002, 12445824, 14530974]; SLC1A2 [PMID 8946005, 8967342, 12177002, 12445824, 14530974]; SLC1A4 [PMID 8946005, 8967342, 11824937, 12177002, 12445824, 14502423 and 1 more]; SLC1A5 [PMID 8946005, 8967342, 12177002, 12445824, 14530974]; SLC1A6 [PMID 8946005, 8967342, 12177002, 12445824, 14530974]; SLC1A7 [PMID 8946005, 8967342, 12177002, 12445824, 14530974]; SLC20A1 [PMID 8815811, 8946005, 8967342, 12177002, 12445824, 12750889 and 2 more]; SLC22A5 [PMID 8946005, 8967342, 10747860, 10891391, 10930503, 11133652 and 5 more]; SLC23A1 [PMID 8946005, 8967342, 10471399, 10556483, 10556521, 10631088 and 6 more]; SLC24A2 [PMID 8946005, 8967342, 9478004, 10484410, 10662833, 11294880 and 4 more]; SLC24A3 [PMID 8946005, 8967342, 9478004, 10484410, 10662833, 11294880 and 4 more]; SLC25A20 [PMID 8946005, 8967342, 10823827, 12177002, 12445824]; SLC27A2 [PMID 8946005, 8967342, 10479480, 12177002, 12445824, 12856180 and 1 more]; SLC27A3 [PMID 8946005, 8967342, 9878842, 12177002, 12445824, 12856180 and 1 more]; SLC27A4 [PMID 8946005, 8967342, 9878842, 12177002, 12445824, 12856180 and 1 more]; SLC27A5 [PMID 8946005, 8967342, 10479480, 12177002, 12445824, 12856180 and 1 more]; SLC28A2 [PMID 8946005, 8967342, 12177002, 12445824, 12856181]; SLC28A3 [PMID 8946005, 8967342, 12177002, 12445824, 12856181]; SLC34A2 [PMID 8815811, 8946005, 8967342, 12177002, 12445824, 12750889 and 2 more]; SLC34A3 [PMID 8815811, 8946005, 8967342, 12177002, 12445824, 12750889 and 2 more]; SLC38A1 [PMID 1348489, 1376926, 7534987, 8946005, 8954799, 8967342 and 13 more]; SLC38A2 [PMID 1348489, 7534987, 8946005, 8954799, 8967342, 10747860 and 11 more]; SLC38A3 [PMID 8946005, 8967342, 10823827, 12177002, 12445824, 12845534 and 1 more]; SLC38A4 [PMID 1348489, 1376926, 7534987, 8946005, 8954799, 8967342 and 13 more]; SLC38A5 [PMID 8946005, 8967342, 10823827, 12177002, 12445824, 12845534 and 1 more].
SLC13A5 catalyses a step that follows the step catalysed by SLC3A1 [PMID 8946005, 8967342, 12177002, 12445824, 14770310]; SLC3A2 [PMID 1348489, 1376926, 7534987, 8946005, 8954799, 8967342 and 13 more]; SLC4A10 [PMID 8946005, 8967342, 12177002, 12445824, 14722772]; SLC4A7 [PMID 8946005, 8967342, 9235899, 9651366, 10347222, 10362779 and 10 more]; SLC4A8 [PMID 8946005, 8967342, 12177002, 12445824, 14722772]; SLC5A1 [PMID 1372904, 2490366, 7537337, 7789985, 8063771, 8559252 and 14 more]; SLC5A10 [PMID 1372904, 1415574, 7537337, 7789985, 8282810, 8946005 and 7 more]; SLC5A11 [PMID 1372904, 7537337, 7789985, 8946005, 8967342, 12039040 and 5 more]; SLC5A12 [PMID 1372904, 1415574, 7537337, 7789985, 8282810, 8946005 and 7 more]; SLC5A2 [PMID 1372904, 1415574, 7537337, 7789985, 8282810, 8946005 and 7 more]; SLC5A3 [PMID 1372904, 1415574, 2490366, 7537337, 7789985, 8063771 and 18 more]; SLC5A5 [PMID 1372904, 2490366, 7537337, 7789985, 8063771, 8559252 and 12 more]; SLC5A7 [PMID 8946005, 8967342, 11027560, 11068039, 12177002, 12445824 and 1 more]; SLC5A9 [PMID 1372904, 1415574, 7537337, 7789985, 8282810, 8946005 and 8 more]; SLC6A1 [PMID 8946005, 8967342, 12177002, 12445824, 12719981]; SLC6A11 [PMID 8946005, 8967342, 12177002, 12445824, 12719981]; SLC6A12 [PMID 8946005, 8967342, 12177002, 12445824, 12719981]; SLC6A13 [PMID 8946005, 8967342, 12177002, 12445824, 12719981]; SLC6A14 [PMID 1348489, 1376926, 7534987, 8946005, 8954799, 8967342 and 16 more]; SLC6A2 [PMID 8946005, 8967342, 12177002, 12445824, 12719981]; SLC6A20 [PMID 8946005, 8967342, 12177002, 12445824, 15632147, 18195088 and 3 more]; SLC6A3 [PMID 8946005, 8967342, 12177002, 12445824, 12719981]; SLC6A4 [PMID 8946005, 8967342, 12177002, 12445824, 12719981]; SLC6A5 [PMID 8946005, 8967342, 12177002, 12445824, 12719981]; SLC6A6 [PMID 1324004, 2206910, 8010975, 8946005, 8967342, 12177002 and 6 more].
SLC13A5 catalyses a step that follows the step catalysed by SLC6A7 [PMID 8946005, 8967342, 12177002, 12445824, 12719981]; SLC6A8 [PMID 8946005, 8967342, 12177002, 12445824, 12719981]; SLC7A1 [PMID 1348489, 1376926, 7534987, 8946005, 8954799, 8967342 and 13 more]; SLC7A2 [PMID 1348489, 1376926, 7534987, 8946005, 8954799, 8967342 and 13 more]; SLC7A3 [PMID 1348489, 1376926, 7534987, 8946005, 8954799, 8967342 and 13 more]; SLC7A5 [PMID 8946005, 8967342, 12177002, 12445824, 14770309, 14770310]; SLC7A6 [PMID 8946005, 8967342, 11546643, 12177002, 12445824, 14770309 and 2 more]; SLC7A7 [PMID 8946005, 8967342, 11546643, 12177002, 12445824, 14770310 and 1 more]; SLC7A9 [PMID 8946005, 8967342, 12177002, 12445824, 12811560]; SLC8A2 [PMID 2484986, 8946005, 8967342, 12177002, 12406570, 12445824]; SLC9A1 [PMID 2536298, 2581505, 7631746, 7759094, 8199403, 8595899 and 7 more]; SLC9A2 [PMID 2536298, 2581505, 7631746, 7759094, 8199403, 8595899 and 7 more]; SLC9A3 [PMID 2536298, 2581505, 7631746, 7759094, 8199403, 8595899 and 7 more]; SLC9A4 [PMID 2536298, 2581505, 7631746, 7759094, 8199403, 8595899 and 7 more]; SLC9A7 [PMID 8946005, 8967342, 11279194, 12177002, 12445824, 15522866]; SLC9A8 [PMID 8946005, 8967342, 11279194, 12177002, 12445824, 15522866].
SLC13A5 catalyses a step that precedes the step catalysed by ABCD1 [PMID 8946005, 8967342, 12177002, 12445824, 14598172]; ACLY [PMID 1371749, 2295639, 8946005, 8967342, 12177002, 12445824 and 6 more]; ACO1 [PMID 1946430, 8041788, 8946005, 8967342, 10419470, 12177002 and 5 more]; ATP1A1 [PMID 2430951, 2477373, 2559024, 2838329, 8798450, 8833915 and 14 more]; ATP1A2 [PMID 2430951, 2477373, 2559024, 2838329, 8798450, 8833915 and 14 more]; ATP1A3 [PMID 2430951, 2477373, 2559024, 2838329, 8798450, 8833915 and 14 more]; ATP1A4 [PMID 2430951, 2477373, 2559024, 2838329, 8798450, 8833915 and 14 more]; ATP1B1 [PMID 2430951, 2477373, 2559024, 2838329, 8798450, 8833915 and 14 more]; ATP1B2 [PMID 2430951, 2477373, 2559024, 2838329, 8798450, 8833915 and 14 more]; ATP1B3 [PMID 2430951, 2477373, 2559024, 2838329, 8798450, 8833915 and 14 more]; ATP1B4 [PMID 8833915, 8946005, 8967342, 9159180, 10456317, 12177002 and 1 more]; CLTRN [PMID 8946005, 8967342, 12177002, 12445824, 15632147, 18195088 and 3 more]; CLYBL [PMID 8946005, 8967342, 11741334, 12177002, 12445824]; IREB2 [PMID 8946005, 8967342, 10419470, 12177002, 12445824, 17244191 and 1 more]; RRM1 [PMID 1324004, 2206910, 8946005, 8967342, 12177002, 12445824 and 6 more]; RRM2 [PMID 1324004, 2206910, 8946005, 8967342, 12177002, 12445824 and 6 more]; RRM2B [PMID 1324004, 2206910, 8946005, 8967342, 12177002, 12445824 and 6 more]; SLC10A2 [PMID 6469982, 7592981, 8132774, 8946005, 8967342, 9109432 and 4 more]; SLC12A1 [PMID 7629105, 8640224, 8946005, 8967342, 10617769, 12177002 and 3 more]; SLC12A3 [PMID 8528245, 8670281, 8812482, 8946005, 8967342, 12177002 and 2 more]; SLC13A1 [PMID 8946005, 8967342, 10811962, 11161786, 12177002, 12445824]; SLC13A2 [PMID 8946005, 8967342, 12177002, 12445824]; SLC13A3 [PMID 8946005, 8967342, 10099705, 10794676, 12177002, 12445824]; SLC13A4 [PMID 8946005, 8967342, 10535998, 12177002, 12445824, 15607730]; SLC17A1 [PMID 8815811, 8946005, 8967342, 12177002, 12445824, 12750889 and 2 more].
SLC13A5 catalyses a step that precedes the step catalysed by SLC17A2 [PMID 8815811, 8946005, 8967342, 12177002, 12445824, 12750889 and 2 more]; SLC17A3 [PMID 8815811, 8946005, 8967342, 12177002, 12445824, 12750889 and 3 more]; SLC17A4 [PMID 8815811, 8946005, 8967342, 12177002, 12445824, 12750889 and 2 more]; SLC1A1 [PMID 8946005, 8967342, 12177002, 12445824, 14530974]; SLC1A2 [PMID 8946005, 8967342, 12177002, 12445824, 14530974]; SLC1A4 [PMID 8946005, 8967342, 11824937, 12177002, 12445824, 14502423 and 1 more]; SLC1A5 [PMID 8946005, 8967342, 12177002, 12445824, 14530974]; SLC1A6 [PMID 8946005, 8967342, 12177002, 12445824, 14530974]; SLC1A7 [PMID 8946005, 8967342, 12177002, 12445824, 14530974]; SLC20A1 [PMID 8815811, 8946005, 8967342, 12177002, 12445824, 12750889 and 2 more]; SLC22A5 [PMID 8946005, 8967342, 10747860, 10891391, 10930503, 11133652 and 5 more]; SLC23A1 [PMID 8946005, 8967342, 10471399, 10556483, 10556521, 10631088 and 6 more]; SLC24A2 [PMID 8946005, 8967342, 9478004, 10484410, 10662833, 11294880 and 4 more]; SLC24A3 [PMID 8946005, 8967342, 9478004, 10484410, 10662833, 11294880 and 4 more]; SLC25A20 [PMID 8946005, 8967342, 10823827, 12177002, 12445824]; SLC27A2 [PMID 8946005, 8967342, 10479480, 12177002, 12445824, 12856180 and 1 more]; SLC27A3 [PMID 8946005, 8967342, 9878842, 12177002, 12445824, 12856180 and 1 more]; SLC27A4 [PMID 8946005, 8967342, 9878842, 12177002, 12445824, 12856180 and 1 more]; SLC27A5 [PMID 8946005, 8967342, 10479480, 12177002, 12445824, 12856180 and 1 more]; SLC28A2 [PMID 8946005, 8967342, 12177002, 12445824, 12856181]; SLC28A3 [PMID 8946005, 8967342, 12177002, 12445824, 12856181]; SLC34A2 [PMID 8815811, 8946005, 8967342, 12177002, 12445824, 12750889 and 2 more]; SLC34A3 [PMID 8815811, 8946005, 8967342, 12177002, 12445824, 12750889 and 2 more]; SLC38A1 [PMID 1348489, 1376926, 7534987, 8946005, 8954799, 8967342 and 13 more]; SLC38A2 [PMID 1348489, 7534987, 8946005, 8954799, 8967342, 10747860 and 11 more].
SLC13A5 catalyses a step that precedes the step catalysed by SLC38A3 [PMID 8946005, 8967342, 10823827, 12177002, 12445824, 12845534 and 1 more]; SLC38A4 [PMID 1348489, 1376926, 7534987, 8946005, 8954799, 8967342 and 13 more]; SLC38A5 [PMID 8946005, 8967342, 10823827, 12177002, 12445824, 12845534 and 1 more]; SLC3A1 [PMID 8946005, 8967342, 12177002, 12445824, 14770310]; SLC3A2 [PMID 1348489, 1376926, 7534987, 8946005, 8954799, 8967342 and 13 more]; SLC4A10 [PMID 8946005, 8967342, 12177002, 12445824, 14722772]; SLC4A7 [PMID 8946005, 8967342, 9235899, 9651366, 10347222, 10362779 and 10 more]; SLC4A8 [PMID 8946005, 8967342, 12177002, 12445824, 14722772]; SLC5A1 [PMID 1372904, 2490366, 7537337, 7789985, 8063771, 8559252 and 14 more]; SLC5A10 [PMID 1372904, 1415574, 7537337, 7789985, 8282810, 8946005 and 7 more]; SLC5A11 [PMID 1372904, 7537337, 7789985, 8946005, 8967342, 12039040 and 5 more]; SLC5A12 [PMID 1372904, 1415574, 7537337, 7789985, 8282810, 8946005 and 7 more]; SLC5A2 [PMID 1372904, 1415574, 7537337, 7789985, 8282810, 8946005 and 7 more]; SLC5A3 [PMID 1372904, 1415574, 2490366, 7537337, 7789985, 8063771 and 18 more]; SLC5A5 [PMID 1372904, 2490366, 7537337, 7789985, 8063771, 8559252 and 12 more]; SLC5A7 [PMID 8946005, 8967342, 11027560, 11068039, 12177002, 12445824 and 1 more]; SLC5A9 [PMID 1372904, 1415574, 7537337, 7789985, 8282810, 8946005 and 8 more]; SLC6A1 [PMID 8946005, 8967342, 12177002, 12445824, 12719981]; SLC6A11 [PMID 8946005, 8967342, 12177002, 12445824, 12719981]; SLC6A12 [PMID 8946005, 8967342, 12177002, 12445824, 12719981]; SLC6A13 [PMID 8946005, 8967342, 12177002, 12445824, 12719981]; SLC6A14 [PMID 1348489, 1376926, 7534987, 8946005, 8954799, 8967342 and 16 more]; SLC6A2 [PMID 8946005, 8967342, 12177002, 12445824, 12719981]; SLC6A20 [PMID 8946005, 8967342, 12177002, 12445824, 15632147, 18195088 and 3 more]; SLC6A3 [PMID 8946005, 8967342, 12177002, 12445824, 12719981].
SLC13A5 catalyses a step that precedes the step catalysed by SLC6A4 [PMID 8946005, 8967342, 12177002, 12445824, 12719981]; SLC6A5 [PMID 8946005, 8967342, 12177002, 12445824, 12719981]; SLC6A6 [PMID 1324004, 2206910, 8010975, 8946005, 8967342, 12177002 and 6 more]; SLC6A7 [PMID 8946005, 8967342, 12177002, 12445824, 12719981]; SLC6A8 [PMID 8946005, 8967342, 12177002, 12445824, 12719981]; SLC7A1 [PMID 1348489, 1376926, 7534987, 8946005, 8954799, 8967342 and 13 more]; SLC7A2 [PMID 1348489, 1376926, 7534987, 8946005, 8954799, 8967342 and 13 more]; SLC7A3 [PMID 1348489, 1376926, 7534987, 8946005, 8954799, 8967342 and 13 more]; SLC7A5 [PMID 8946005, 8967342, 12177002, 12445824, 14770309, 14770310]; SLC7A6 [PMID 8946005, 8967342, 11546643, 12177002, 12445824, 14770309 and 2 more]; SLC7A7 [PMID 8946005, 8967342, 11546643, 12177002, 12445824, 14770310 and 1 more]; SLC7A9 [PMID 8946005, 8967342, 12177002, 12445824, 12811560]; SLC8A2 [PMID 2484986, 8946005, 8967342, 12177002, 12406570, 12445824]; SLC9A1 [PMID 2536298, 2581505, 7631746, 7759094, 8199403, 8595899 and 7 more]; SLC9A2 [PMID 2536298, 2581505, 7631746, 7759094, 8199403, 8595899 and 7 more]; SLC9A3 [PMID 2536298, 2581505, 7631746, 7759094, 8199403, 8595899 and 7 more]; SLC9A4 [PMID 2536298, 2581505, 7631746, 7759094, 8199403, 8595899 and 7 more]; SLC9A7 [PMID 8946005, 8967342, 11279194, 11940519, 12177002, 12445824 and 1 more]; SLC9A8 [PMID 8946005, 8967342, 11279194, 12177002, 12445824, 15522866].
SLC13A5 controls transport of the chemical Sodium [PMID 8946005, 8967342, 12177002, 12445824]; citrate(3-) [PMID 8946005, 8967342, 12177002, 12445824].